Two-dimensional representation of the binding pocket of the top five identified compounds with Ras
Inhibition of the Ras/Raf/extracellular signal-regulated kinase 1/2 signaling pathway by compounds of natural origin for possible treatment of spinal cord injury: An in silico approach. Shilei Yan, et al. Exp Ther Med. 2018 Mar;15(3):2860-2868. PMC5795380, F5
